ortho-Aminobenzoates
Homo sapiens, Comparative Toxicogenomics Database, MeSH D062367

Ortho-Aminobenzoates analog results in decreased activity of protein:
- CYP2C8, CYP2C9 (PMID 17994679)

Ortho-Aminobenzoates results in decreased activity of protein:
- CYP2C8, CYP2C9 (PMID 18477506)

Interactions in context:
- ortho-Aminobenzoates analog binds to and results in increased activity of HCAR2 protein (PMID 17994679, 18477506)
